# AGE-RAGE signaling pathway in diabetic complications
KEGG reference pathway map04933
Class: Human Diseases > Endocrine and metabolic disease

Advanced glycation end products (AGEs) are a complex group of compounds produced through the non-enzymatic glycation and oxidation of proteins, lipids and nucleic acids, primarily due to aging and under certain pathologic condition such as huperglycemia. Some of the best chemically characterized AGEs include N-epsilon-carboxy-methyl-lysine (CML), N-epsilon-carboxy-ethyl-lysine (CEL), and Imidazolone. The major receptor for AGEs, known as receptor for advanced glycation end products (RAGE or AGER), belongs to the immunoglobulin superfamily and has been described as a pattern recognition receptor. AGE/RAGE signaling elicits activation of multiple intracellular signal pathways involving NADPH oxidase, protein kinase C, and MAPKs, then resulting in NF-kappaB activity. NF-kappa B promotes the expression of pro-inflammatory cytokines such as IL-1, IL-6 and TNF-alpha and a variety of atherosclerosis-related genes, including VCAM-1, tissue factor, VEGF, and RAGE. In addition, JAK-STAT-mediated and PI3K-Akt-dependent pathways are induced via RAGE, which in turn participate in cell proliferation and apoptosis respectively. Hypoxia-mediated induction of Egr-1 was also shown to require the AGE-RAGE interaction. The results of these signal transductions have been reported to be the possible mechanism that initates diabetic complications.

Interactions and regulation
AGT activates AGTR1.
AGTR1 indirectly activates TGFB2/TGFB3 and TGFB1.
TGFB1 activates TGFBR2.
TGFB2/TGFB3 activates TGFBR2.
TGFBR1 phosphorylates SMAD2/SMAD3.
SMAD2/SMAD3 activates SMAD4.
Calcium cation activates PRKCA group (PRKCA, PRKCB, PRKCD, PRKCE, PRKCZ).
PRKCA group indirectly activates ERK, P38 and JNK by phosphorylation.
PRKCA group indirectly activates NOX1/CYBB/NOX4.
P38 indirectly activates JUN and RELA/NFKB1.
P38 indirectly activates SMAD2/SMAD3 by phosphorylation.
JUN induces expression of TGFB1, AGER, VEGFA/VEGFB/VEGFC_D, CCL2, SERPINE1, SELE, VCAM1, ICAM1, MMP2, IL1A/IL1B, IL6, IL8, TNF, F3, EDN1 and THBD.
RELA/NFKB1 induces expression of AGER, VEGFA/VEGFB/VEGFC_D, CCL2, SERPINE1, SELE, VCAM1, ICAM1, MMP2, IL1A/IL1B, IL6, IL8, TNF, F3, EDN1 and THBD.
ERK indirectly activates JUN and RELA/NFKB1.
ERK indirectly activates SMAD2/SMAD3 by phosphorylation.
JNK indirectly activates JUN and RELA/NFKB1.
[Protein]-N(epsilon)-(carboxymethyl)lysine/[Protein]-N(epsilon)-(carboxyethyl)lysine/[Protein]-pyrraline activates AGER.
AGER activates NOX1/CYBB/NOX4 and DIAPH1.
AGER indirectly activates PLCD group (PLCD, PLCB, PLCG1, PLCG2, PLCE) and PIK3CA_B_D/PIK3R1_2_3.
AGER activates JAK2 by phosphorylation.
PLCD group activates Diacylglycerol and D-myo-Inositol 1,4,5-trisphosphate.
Diacylglycerol activates PRKCA group.
DIAPH1 indirectly activates RAC1/CDC42.
RAC1/CDC42 indirectly activates JNK and P38.
PIK3CA_B_D/PIK3R1_2_3 indirectly activates AKT and CASP3.
AKT indirectly activates RELA/NFKB1.
JAK2 activates STAT3, STAT1/STAT3 and STAT5A/STAT5B by phosphorylation.
STAT3 induces expression of PIM1 and NFATC1.
PIM1 indirectly activates NFATC1.
STAT5A/STAT5B induces expression of CCND1.
STAT1/STAT3 induces expression of COL1A.
HRAS/KRAS/NRAS indirectly activates ERK and P38.
N-Acylsphingosine indirectly activates JNK and P38.
P38 indirectly activates FOXO1 and BAX.
P38 indirectly inhibits BCL2.
BAX indirectly activates CASP3.
BCL2 indirectly activates CASP3.
JNK indirectly activates FOXO1 and BAX.
JNK indirectly inhibits BCL2.
NOS3 indirectly activates P38 and JNK.
AGER indirectly activates PRKCB.
PRKCB indirectly activates JNK.
JNK indirectly activates EGR1.

Orthologs on the map
phosphatidylinositol-4,5-bisphosphate 3-kinase catalytic subunit alpha/beta/delta (PIK3CA_B_D, K00922) [EC 2.7.1.153]: human PIK3CA, PIK3CB, PIK3CD, PIK3CG
phosphatidylinositol phospholipase C, gamma-1 (PLCG1, K01116) [EC 3.1.4.11]: human PLCG1
matrix metalloproteinase-2 (gelatinase A) (MMP2, K01398) [EC 3.4.24.24]: human MMP2
cyclin-dependent kinase 4 (CDK4, K02089) [EC 2.7.11.22]: human CDK4
apoptosis regulator BAX (BAX, K02159): human BAX
apoptosis regulator Bcl-2 (BCL2, K02161): human BCL2
caspase 3 (CASP3, K02187) [EC 3.4.22.56]: human CASP3
nuclear factor NF-kappa-B p105 subunit (NFKB1, K02580): human NFKB1
phosphoinositide-3-kinase regulatory subunit alpha/beta/delta (PIK3R1_2_3, K02649): human P3R3URF-PIK3R3, PIK3R5, PIK3R1, PIK3R2, PIK3R3
classical protein kinase C alpha type (PRKCA, K02677) [EC 2.7.11.13]: human PRKCA, PRKCB, PRKCG; budding yeast PKC1
GTPase HRas (HRAS, K02833): human HRAS
tumor necrosis factor superfamily, member 2 (TNF, TNFA, K03156): human TNF
coagulation factor III (tissue factor) (F3, CD142, K03901): human F3
thrombomodulin (THBD, CD141, K03907): human THBD
plasminogen activator inhibitor 1 (SERPINE1, PAI1, K03982): human SERPINE1
angiotensin II receptor type 1 (AGTR1, K04166): human AGTR1
mitogen-activated protein kinase 1/3 (ERK, MAPK1_3, K04371) [EC 2.7.11.24]: human MAPK1, MAPK3; budding yeast FUS3, KSS1
interleukin 1 alpha (IL1A, K04383): human IL1A
TGF-beta receptor type-2 (TGFBR2, K04388) [EC 2.7.11.30]: human TGFBR2
Ras-related C3 botulinum toxin substrate 1 (RAC1, K04392): human RAC1
cell division control protein 42 (CDC42, K04393): human CDC42; budding yeast CDC42
mitogen-activated protein kinase 8/9/10 (c-Jun N-terminal kinase) (JNK, K04440) [EC 2.7.11.24]: human MAPK8, MAPK9, MAPK10
p38 MAP kinase (P38, K04441) [EC 2.7.11.24]: human MAPK14, MAPK11, MAPK13, MAPK12; budding yeast HOG1
nuclear factor of activated T-cells, cytoplasmic 1 (NFATC1, NFAT2, K04446): human NFAT5, NFATC1, NFATC2, NFATC3, NFATC4
Janus kinase 2 (JAK2, K04447) [EC 2.7.10.2]: human JAK2
transcription factor AP-1 (JUN, K04448): human JUN
RAC serine/threonine-protein kinase (AKT, K04456) [EC 2.7.11.1]: human AKT3, AKT1, AKT2
mothers against decapentaplegic homolog 2 (SMAD2, K04500): human SMAD2, SMAD3
mothers against decapentaplegic homolog 4 (SMAD4, K04501): human SMAD4
G1/S-specific cyclin-D1 (CCND1, K04503): human CCND1
interleukin 1 beta (IL1B, K04519): human IL1B
TGF-beta receptor type-1 (TGFBR1, ALK5, K04674) [EC 2.7.11.30]: human TGFBR1
signal transducer and activator of transcription 3 (STAT3, K04692): human STAT3
proto-oncogene serine/threonine-protein kinase Pim-1 (PIM1, K04702) [EC 2.7.11.1]: human PIM1
transcription factor p65 (RELA, K04735): human RELA
interleukin 6 (IL6, K05405): human IL6
vascular endothelial growth factor A (VEGFA, K05448): human VEGFA
vascular endothelial growth factor C/D (VEGFC_D, K05449): human VEGFD, VEGFC
fibronectin 1 (FN1, K05717): human FN1
diaphanous 1 (DIAPH1, K05740): human DIAPH1
phosphatidylinositol phospholipase C, delta (PLCD, K05857) [EC 3.1.4.11]: human PLCD3, PLCD1, PLCD4; budding yeast PLC1
phosphatidylinositol phospholipase C, beta (PLCB, K05858) [EC 3.1.4.11]: human PLCB1, PLCB2, PLCB3, PLCB4
phosphatidylinositol phospholipase C, gamma-2 (PLCG2, K05859) [EC 3.1.4.11]: human PLCG2
phosphatidylinositol phospholipase C, epsilon (PLCE, K05860) [EC 3.1.4.11]: human PLCE1
novel protein kinase C delta type (PRKCD, K06068) [EC 2.7.11.13]: human PRKCD, PRKCE, PRKCH, PRKCQ
collagen type I alpha (COL1A, K06236): human COL1A1, COL1A2, COL2A1, COL3A1, COL5A1, COL5A2, COL11A1, COL11A2, COL24A1, COL5A3, COL27A1
collagen type IV alpha (COL4A, K06237): human COL4A1, COL4A2, COL4A3, COL4A4, COL4A5, COL4A6
intercellular adhesion molecule 1 (ICAM1, CD54, K06490): human ICAM1
selectin, endothelial cell (SELE, CD62E, K06494): human SELE
vascular cell adhesion molecule 1 (VCAM1, CD106, K06527): human VCAM1
cyclin-dependent kinase inhibitor 1B (CDKN1B, P27, K06624): human CDKN1B
forkhead box protein O1 (FOXO1, K07201): human FOXO1
GTPase KRas (KRAS, KRAS2, K07827): human KRAS; budding yeast RAS2, RAS1
GTPase NRas (NRAS, K07828): human NRAS
NADPH oxidase 1 (NOX1, MOX1, K08008): human CYBB, NOX1, NOX3
early growth response protein 1 (EGR1, K09203): human EGR1
angiotensinogen (AGT, SERPINA8, K09821): human AGT
interleukin 8 (IL8, CXCL8, K10030): human CXCL8
signal transducer and activator of transcription 1 (STAT1, K11220): human STAT1
signal transducer and activator of transcription 5A (STAT5A, K11223): human STAT5A
signal transducer and activator of transcription 5B (STAT5B, K11224): human STAT5B
nitric-oxide synthase, endothelial (NOS3, K13242) [EC 1.14.13.39]: human NOS3
transforming growth factor beta-1 (TGFB1, K13375): human TGFB1
transforming growth factor beta-2 (TGFB2, K13376): human TGFB2
transforming growth factor beta-3 (TGFB3, K13377): human TGFB3
C-C motif chemokine 2 (CCL2, MCP1, K14624): human CCL2
endothelin-1 (EDN1, K16366): human EDN1
vascular endothelial growth factor B (VEGFB, K16858): human VEGFB
novel protein kinase C epsilon type (PRKCE, K18050) [EC 2.7.11.13]: human PRKCE
atypical protein kinase C zeta type (PRKCZ, K18952) [EC 2.7.11.13]: human PRKCZ
classical protein kinase C beta type (PRKCB, K19662) [EC 2.7.11.13]: human PRKCB
collagen type III alpha (COL3A, K19720): human COL3A1
receptor for advanced glycosylation end products (AGER, RAGE, K19722): human AGER
NADPH oxidase 2 (CYBB, NOX2, K21421) [EC 1.-.-.-]: human CYBB
NADPH oxidase 4 (NOX4, RENOX, K21423) [EC 1.6.3.-]: human NOX4
mothers against decapentaplegic homolog 3 (SMAD3, K23605): human SMAD3

Compounds
D-Glucose (C00031)
Calcium cation (C00076)
Diacylglycerol (C00165)
N-Acylsphingosine (C00195)
D-myo-Inositol 1,4,5-trisphosphate (C01245)
[Protein]-N(epsilon)-(carboxymethyl)lysine (C21011)
[Protein]-N(epsilon)-(carboxyethyl)lysine (C21012)
[Protein]-pyrraline (C21013)
[Protein]-pentosidine (C21014)

Related pathways
MAPK signaling pathway (map04010)
Calcium signaling pathway (map04020)
Cell cycle (map04110)
PI3K-Akt signaling pathway (map04151)
TGF-beta signaling pathway (map04350)
Renin-angiotensin system (map04614)
JAK-STAT signaling pathway (map04630)

Cross-references
GO: 1904603

References
Kanwar YS et al. A glimpse of various pathogenetic mechanisms of diabetic nephropathy. Annu Rev Pathol 6:395-423 (2011) doi:10.1146/annurev.pathol.4.110807.092150
Yamagishi S. Role of advanced glycation end products (AGEs) and receptor for AGEs (RAGE) in vascular damage in diabetes. Exp Gerontol 46:217-24 (2011) doi:10.1016/j.exger.2010.11.007
Roy B. Biomolecular basis of the role of diabetes mellitus in osteoporosis and bone fractures. World J Diabetes 4:101-13 (2013) doi:10.4239/wjd.v4.i4.101
Hegab Z et al. Role of advanced glycation end products in cardiovascular disease. World J Cardiol 4:90-102 (2012) doi:10.4330/wjc.v4.i4.90
Calcutt NA et al. Therapies for hyperglycaemia-induced diabetic complications: from animal models to clinical trials. Nat Rev Drug Discov 8:417-29 (2009) doi:10.1038/nrd2476
Huang JS et al. Role of receptor for advanced glycation end-product (RAGE) and the JAK/STAT-signaling pathway in AGE-induced collagen production in NRK-49F cells.
Meloche J et al. RAGE-dependent activation of the oncoprotein Pim1 plays a critical role in systemic vascular remodeling processes. Arterioscler Thromb Vasc Biol 31:2114-24 (2011) doi:10.1161/ATVBAHA.111.230573
Guh JY et al. Advanced glycation end product-induced proliferation in NRK-49F cells is dependent on the JAK2/STAT5 pathway and cyclin D1. Am J Kidney Dis 38:1096-104 (2001) doi:10.1053/ajkd.2001.28616
Goldin A et al. Advanced glycation end products: sparking the development of diabetic vascular injury. Circulation 114:597-605 (2006) doi:10.1161/CIRCULATIONAHA.106.621854
Zong H et al. AGEs, RAGE, and diabetic retinopathy. Curr Diab Rep 11:244-52 (2011) doi:10.1007/s11892-011-0198-7
Yamagishi S et al. Role of advanced glycation end products (AGEs) and oxidative stress in vascular complications in diabetes. Biochim Biophys Acta 1820:663-71 (2012) doi:10.1016/j.bbagen.2011.03.014
Shi L et al. Advanced glycation end products induce human corneal epithelial cells apoptosis through generation of reactive oxygen species and activation of JNK and p38 MAPK pathways. PLoS One 8:e66781 (2013) doi:10.1371/journal.pone.0066781
Alikhani M et al. Advanced glycation end products induce apoptosis in fibroblasts through activation of ROS, MAP kinases, and the FOXO1 transcription factor. Am J Physiol Cell Physiol 292:C850-6 (2007) doi:10.1152/ajpcell.00356.2006
Alikhani M et al. FOXO1 plays an essential role in apoptosis of retinal pericytes. Mol Vis 16:408-15 (2010)
Sheikpranbabu S et al. Pigment epithelium-derived factor inhibits advanced glycation end products-induced retinal vascular permeability. Biochimie 92:1040-51 (2010) doi:10.1016/j.biochi.2010.05.004
Hudson BI et al. Interaction of the RAGE cytoplasmic domain with diaphanous-1 is required for ligand-stimulated cellular migration through activation of Rac1 and Cdc42. J Biol Chem 283:34457-68 (2008) doi:10.1074/jbc.M801465200
Yeh CH et al. Requirement for p38 and p44/p42 mitogen-activated protein kinases in RAGE-mediated nuclear factor-kappaB transcriptional activation and cytokine secretion. Diabetes 50:1495-504 (2001) doi:10.2337/diabetes.50.6.1495
Li JH et al. Advanced glycation end products activate Smad signaling via TGF-beta-dependent and independent mechanisms: implications for diabetic renal and vascular disease. FASEB J 18:176-8 (2004) doi:10.1096/fj.02-1117fje
Chang JS et al. Oxygen deprivation triggers upregulation of early growth response-1 by the receptor for advanced glycation end products. Circ Res 102:905-13 (2008) doi:10.1161/CIRCRESAHA.107.165308
Fukami K et al. AGEs activate mesangial TGF-beta-Smad signaling via an angiotensin II type I receptor interaction. Kidney Int 66:2137-47 (2004) doi:10.1111/j.1523-1755.2004.66004.x
PubMed ids linked to this entry: 11180401, 11375353, 11684565, 12709399, 15569303, 16894049, 17005604, 18323529, 18922799, 19404313, 20300563, 20470857, 21111800, 21261520, 21440603, 21590515, 21680901, 22558488, 23776698, 23961320
